MEIS2 (Homo sapiens): relations recorded in Comparative Toxicogenomics Database
Gene-to-gene relations here were derived automatically, often by joining two papers through a shared chemical. They need not mean that one gene acts on the other.

MEIS2 has its expression controlled by NOG [PMID 27188386]; PPARA [PMID 19710929].
MEIS2 is affected by (-)-epigallocatechin 3-gallate [PMID 22079256]; 17beta-estradiol [PMID 22574217]; 2,3,7,8-tetrachlorodibenzodioxine [PMID 22298810, 24058054, 24680724, 26377647, 34747641]; 2-methylcholine [PMID 21179406]; 8'-apo-beta,psi-caroten-8'-al [PMID 17034753]; 9-cis-retinoic acid [PMID 17034753]; CGP 52608 [PMID 28238834]; N(alpha)-methyl-L-tryptophan [PMID 31054353]; S-(1,2-dichlorovinyl)-L-cysteine [PMID 33725128, 35811015]; all-trans-4-oxoretinoic acid [PMID 17034753]; all-trans-4-oxoretinol [PMID 17034753]; all-trans-retinoic acid [PMID 16107473, 17034753, 20488242, 21934132]; all-trans-retinol [PMID 17034753]; aristolochic acid A [PMID 33212167]; arsenite(3-) [PMID 23974009]; benzo[a]pyrene [PMID 27901495]; benzo[a]pyrene diol epoxide I [PMID 19150397, 20382639]; beta-carotene [PMID 17034753]; bisphenol A [PMID 31601247]; caffeine [PMID 35688186]; cisplatin [PMID 19561079]; copper(II) sulfate [PMID 19549813]; cyclosporin A [PMID 20106945]; dorsomorphin [PMID 27188386]; doxorubicin [PMID 29803840].
MEIS2 is affected by ethanol [PMID 23378141, 28986285]; folic acid [PMID 23378141]; fulvestrant [PMID 31601247]; iron dichloride [PMID 35984750]; leflunomide [PMID 28988120]; lenalidomide [PMID 25043012]; lipopolysaccharide [PMID 35811015]; methylmercury chloride [PMID 28001369]; nickel atom [PMID 25583101]; nickel sulfate [PMID 22714537]; nitrogen dioxide [PMID 28843141]; panobinostat [PMID 26733615]; paracetamol [PMID 21420995]; phenylmercury acetate [PMID 26272509, 27188386]; pirinixic acid [PMID 19710929]; piroxicam [PMID 21858171]; pomalidomide [PMID 25043012]; potassium chromate [PMID 22079256]; quercetin [PMID 21632981]; silicon dioxide [PMID 25895662]; sunitinib [PMID 31533062]; thalidomide [PMID 25043012]; trichostatin A [PMID 24935251, 26272509, 27188386]; tungsten molecular entity [PMID 28666766]; valproic acid [PMID 23179753, 24383497, 24935251, 25979313, 26272509, 27188386].
MEIS2 is in a complex with CRBN; RORA.